A glycan

Properties
  Mass: 838.7
  Composition: (GalA)2 (GlcA)1 (LRha)2

The glycan described above: (GalA)2 (GlcA)1 (LRha)2
KEGG glycan G11723

Comment
  n=2-5

Cross-references
  GlyTouCan: G52037LH

References
  Nakamura A et al. Structural studies by stepwise enzymatic degradation of the main backbone of soybean soluble polysaccharides consisting of galacturonan and rhamnogalacturonan. Biosci Biotechnol Biochem 66:1301-13 (2002) PMID:12162553
